NAD+ + D-Sorbitol = NADH + D-Fructose ( Fructose and Mannose metabolism )
Source: INOH, through Pathway Commons. Organism: Homo sapiens.
Genes (1): SORD
Small molecules (2): D-Fructose; D-glucitol
The pairs below are inferred automatically from reactions and complexes. Any citations are for those, not for the pair itself. Where INOH names a whole class, such as kinases, every member is listed, tested or not.

Network:
- D-Fructose is consumed under control of SORD.
- D-glucitol is consumed under control of SORD [PMID 2691249, 6870831, 12962626, 14401391, 14965227, 32367058].
- D-Fructose is used to produce D-glucitol.
- D-glucitol is used to produce D-Fructose.
- SORD controls production of D-Fructose; D-glucitol [PMID 32367058].